Fanconi anemia ID complex
Organism: Homo sapiens
Complex Portal accession: CPX-6264
Assembly: Heterodimer

Required for the repair of DNA interstrand crosslinks (ICL) and related lesions. Binds to DNA with a preference for branched structures, including Holliday-junctions, overhangs and replication-forks. ICL repair is activated when a replication fork stalls at an ICL, triggering monoubiquitination of the complex by the Fanconi Anemia ubiquitin ligase (CPX-6263), with one ubiquitin molecule being conjugated to each protein subunit. This may convert the ID complex into a clamp that can slide away from its initial location, potentially enabling downstream nucleases and other factors to act on the ICL.

Properties: In the non-ubiquitinated ID complex, FANCI and FANCD2 interact along the length of their N-terminal solenoids in an antiparallel direction, forming an extended interface. Monoubiquitination results in the conversion of the open-trough structure to a closed ring with the DNA inside

Gene Ontology: interstrand cross-link repair (GO:0036297); damaged DNA binding (GO:0003684); DNA repair complex (GO:1990391); chromatin (GO:0000785)

Components:
1. FANCD2 (Fanconi anemia group D2 protein, UniProt Q9BXW9), 1 copy
2. FANCI (Fanconi anemia group I protein, UniProt Q9NVI1), 1 copy

Disease: Fanconi anemia (FA) is a hereditary DNA repair disorder characterized by progressive pancytopenia with bone marrow failure, variable congenital malformations and predisposition to develop hematological or solid tumors. [MONDO:0019391]
Reactome: R-HSA-420764
PDB structures: 6vad, 6vaa, 6vae, 6vaf
EMDB maps: EMD-21137, EMD-21134, EMD-21138, EMD-21139
Evidence: physical interaction evidence used in manual assertion (ECO:0000353); intact:EBI-15634219
References: PMID 32269332, PMID 19965384, PMID 24773018